Relations of Homo sapiens MYL9 in PhosphoSitePlus, through Pathway Commons

MYL9 has its phosphorylation controlled by CAMK1 [PMID 3036866, 3839510, 10092231, 10514500, 10704379, 11146558 and 72 more]; CDC42BPA [PMID 3036866, 3839510, 10092231, 10514500, 10704379, 11146558 and 72 more]; CIT [PMID 2966156, 3036866, 3079756, 3839510, 8702756, 9619630 and 82 more]; DAPK1 [PMID 3036866, 3839510, 10092231, 10514500, 10704379, 11146558 and 72 more]; DAPK3 [PMID 3036866, 3839510, 10092231, 10514500, 10704379, 11146558 and 75 more]; MARK2 [PMID 3036866, 3839510, 10092231, 10514500, 10704379, 11146558 and 72 more]; MYLK [PMID 2526655, 2764880, 2966156, 3036866, 3079756, 3780718 and 86 more]; PAK1 [PMID 3036866, 3839510, 6304072, 8662509, 9354661, 10092231 and 78 more]; PRKCA [PMID 3036866, 10514500, 12802051, 18835557, 22136066]; ROCK1 [PMID 2966156, 3036866, 3079756, 3839510, 8702756, 9619630 and 82 more].